RALGDS (ral guanine nucleotide dissociation stimulator)
Signalling relations curated in SPIKE. Organism: Homo sapiens.

- Member of: RAL-GEFs (family)
- Downstream: RALGDS activates (+) RALA by physical interaction [Ferro 2010, PMID 20478380]
- Interacts with: RIT2 (Y2H) [PMID 17145710]; RIT1 (Y2H) [PMID 17145710]; HRAS (Y2H) [PMID 8550624, 17145710]